Pathway figure: The Role of Neutrophils in the Event of Intestinal Inflammation.
Paper: The Role of Neutrophils in the Event of Intestinal Inflammation. Karen L. Mumy, et al. Curr Opin Pharmacol. ;9(6):697-701. PMC2798135, F1
Text mining of the figure suggests these Homo sapiens genes: PRKCI, PLA2G6, PRKCQ, PRKCZ, CXCL8, PRKCH, PRKCB, MAPK3, PRKCE, PRKCG, PRKCD, PRKD3, KAT5, PRKCA

Caption: S. typhimurium interacts with intestinal epithelial cells from the apical surface and the effector protein, SipA, activates a novel signal transduction cascade that leads to the activation of PKC. We postulate that this PKC-dependent signal transduction cascade leads to the activation of iPLA2, which liberates archidonic acid (AA) from membranes for subsequent metabolism by the 12/15-LOX pathway culminating in the synthesis of HXA3 (pathway shown in blue). S. flexneri gains access to and interacts with the intestinal epithelium from the basolateral surface. Once inside the host cell, S. flexneri secretes the effector proteins OspF and OspC1 that leads to the phosphorylation of ERK1/2. ERK1/2 activation is a prominent trigger, which leads to the activation of cPLA2. This enzyme releases arachidonic acid (AA) from membranes where ii becomes an available substrate for the 12/15-LOX pathway and leads to the eventual production of HXA3 (pathway shown in red).
